Relations of Homo sapiens OR5T3 in Comparative Toxicogenomics Database, through Pathway Commons
Pathway Commons computed the links between genes from records about chemicals. Many just mean that two genes share a chemical or a treatment in the cited papers.

OR5T3 is affected by CGP 52608 [PMID 28238834]; benzo[a]pyrene [PMID 27901495]; cadmium atom [PMID 35301059].
OR5T3 is in a complex with RORA.